Relations of Homo sapiens MIR6784 in Comparative Toxicogenomics Database, through Pathway Commons

MIR6784 is affected by decabromodiphenyl ether [PMID 34166751].